(5Z,8Z,11Z,14Z)-eicosatetraenoate + O2 = 11R-hydroperoxy-(5Z,8Z,12E,14Z)-eicosatetraenoate
Rhea reaction RHEA:42280

Left side:
- (5Z,8Z,11Z,14Z)-eicosatetraenoate [arachidonate]: CHEBI:32395; formula C20H31O2, charge -1; SMILES CCCCC/C=C\C/C=C\C/C=C\C/C=C\CCCC(=O)[O-]
- O2 [dioxygen]: CHEBI:15379; formula O2, charge 0; SMILES O=O
Right side:
- 11R-hydroperoxy-(5Z,8Z,12E,14Z)-eicosatetraenoate [11(R)-HPETE(1−)]: CHEBI:82628; formula C20H31O4, charge -1; SMILES CCCCC/C=C\C=C\[C@@H](C/C=C\C/C=C\CCCC(=O)[O-])OO
Reaction SMILES (left to right): CCCCC/C=C\C/C=C\C/C=C\C/C=C\CCCC(=O)[O-].O=O>>CCCCC/C=C\C=C\[C@@H](C/C=C\C/C=C\CCCC(=O)[O-])OO
Status: approved, chemically balanced.
Specific form of: (5Z,8Z,11Z,14Z)-eicosatetraenoate + O2 = 11-hydroperoxy-(5Z,8Z,12E,14Z)-eicosatetraenoate (RHEA:63308)

Enzymes curated in Swiss-Prot (10 proteins, 10 organisms):
- Fusarium oxysporum (strain Fo5176) (Fusarium vascular wilt): FOXB_09952, Linoleate diol synthase 9R-DOX (P0DYL6; physiological direction left-to-right; experimental; PMID:26438098)
- Homo sapiens (Human): PTGS2, Prostaglandin G/H synthase 2 (P35354; physiological direction left-to-right; experimental; PMID:9048568)
- Bos taurus (Bovine): PTGS2, Prostaglandin G/H synthase 2 (O62698; physiological direction left-to-right; by similarity)
- Cavia porcellus (Guinea pig): PTGS2, Prostaglandin G/H synthase 2 (P70682; physiological direction left-to-right; by similarity)
- Equus caballus (Horse): PTGS2, Prostaglandin G/H synthase 2 (O19183; physiological direction left-to-right; by similarity)
- Mus musculus (Mouse): Ptgs2, Prostaglandin G/H synthase 2 (Q05769; physiological direction left-to-right; by similarity)
- Neogale vison (American mink) (Mustela vison): PTGS2, Prostaglandin G/H synthase 2 (O62725; physiological direction left-to-right; by similarity)
- Oryctolagus cuniculus (Rabbit): PTGS2, Prostaglandin G/H synthase 2 (O02768; physiological direction left-to-right; by similarity)
- Ovis aries (Sheep): PTGS2, Prostaglandin G/H synthase 2 (P79208; physiological direction left-to-right; by similarity)
- Rattus norvegicus (Rat): Ptgs2, Prostaglandin G/H synthase 2 (P35355; physiological direction left-to-right; by similarity)

Literature: PMID:26438098, PMID:9048568
